# PRKCA (protein kinase C alpha) (part 1 of 2)

Organism: Homo sapiens
Source: CollecTRI2
Regulator class: candidate transcription cofactor
Content: signed links from curated resources and from text mining of abstracts (ExTRI2); counts in brackets are statements of an increase or a decrease

Activated targets (281):
- TNFRSF11B: ExTRI2; PMID 12651935, 16283633
- CIITA: ExTRI2 (2 up, 0 down); PMID 19740326, 17395590
- CDH2: ExTRI2 (3 up, 0 down); PMID 35804959, 19357285, 11341328
- NPPB: ExTRI2 (3 up, 0 down); PMID 18434368, 12435817
- NOTCH1: ExTRI2; PMID 23917222
- MAPK14: ExTRI2 (3 up, 0 down); PMID 20349911, 14602083, 32203165
- PRKD2: ExTRI2; PMID 12058027
- PRDX4 (peroxiredoxin 4): ExTRI2; PMID 35804959
- FMNL2: ExTRI2; PMID 26256210
- ODC1: ExTRI2; PMID 12700701
- PRKCG: ExTRI2 (3 up, 0 down); PMID 9648928, 17959934, 12438545
- VEGFA: ExTRI2 (17 up, 2 down); PMID 18056764, 1511446, 25150213, 17357479, 22515446, 27465842, 26154142, 34841538 and 6 more
- CS: ExTRI2; PMID 19029835
- SERPINE1 (serpin family E member 1): ExTRI2 (2 up, 0 down); PMID 19644850
- ADCY1: ExTRI2 (2 up, 0 down); PMID 23159577
- IVL: ExTRI2 (3 up, 1 down); PMID 11864971, 9506439, 12652652
- TRPC1: ExTRI2 (3 up, 0 down); PMID 15016832, 16709572, 27614131, 31094294
- CSF1: ExTRI2; PMID 35219791
- WT1: ExTRI2 (2 up, 1 down); PMID 30395942, 21658388
- IGKV2D-26: ExTRI2; PMID 15064224
- MYLK3: ExTRI2; PMID 15133857
- PPP1R1A (protein phosphatase 1 regulatory inhibitor subunit 1A): ExTRI2; PMID 9153634
- GCH1: ExTRI2; PMID 9648928
- CCNE1: ExTRI2; PMID 36263632
- PLD1: ExTRI2 (32 up, 0 down); PMID 12074591, 12431982, 10838164, 12839565, 15951158, 9882614, 9920915, 11516649 and 16 more
- PRKCQ: ExTRI2; PMID 22742445
- FOS: ExTRI2 (10 up, 0 down); PMID 9880552, 9242432, 9574865, 11726629, 16342423, 29139546, 11525643, 15804434 and 2 more
- IL2RB: ExTRI2 (2 up, 0 down); PMID 9150281
- TRPV4: ExTRI2; PMID 28507079
- BCL2: ExTRI2 (6 up, 0 down); PMID 9506361, 14641818, 16298689, 28537875, 24986006, 14737078, 19117992, 21916846
- MAP2K1: ExTRI2 (2 up, 0 down); PMID 30543563, 15316932
- MFN1: ExTRI2 (2 up, 0 down); PMID 30112072
- PLA2G4A: ExTRI2 (5 up, 2 down); PMID 24616552, 11078353, 9593858, 9300681, 9045886, 16963226, 9517568
- IFNB1: ExTRI2; PMID 17296604
- REN: ExTRI2; PMID 35170417
- CDKN2A: ExTRI2 (5 up, 1 down); PMID 16169661, 15917995, 15823586
- EGFR: ExTRI2 (9 up, 10 down); PMID 17307332, 20124286, 17942932, 20064931, 15897236, 22797061, 31869496, 26300055 and 5 more
- MYCN: ExTRI2; PMID 2013316
- HBG1: ExTRI2 (2 up, 0 down); PMID 17212360, 24962066
- PRRX1: ExTRI2; PMID 15855058
- MIR210: ExTRI2; PMID 24962066
- LAMP1: ExTRI2; PMID 15184055
- LGALS3: ExTRI2 (3 up, 0 down); PMID 25489662, 29753686
- ANO1: ExTRI2 (3 up, 0 down); PMID 23104560, 38006617, 26542395
- NTF4: ExTRI2; PMID 16081678
- FLOT1: ExTRI2; PMID 15184055
- SPRY4: ExTRI2; PMID 26291313
- DUOX2: ExTRI2 (3 up, 0 down); PMID 26056003
- MAPK8: ExTRI2 (3 up, 1 down); PMID 14709334, 29357415, 21106355, 15316932
- TRPM2 (transient receptor potential cation channel subfamily M member 2): ExTRI2 (2 up, 0 down); PMID 19350103, 24337049, 20204729
- ERBB2: ExTRI2 (2 up, 0 down); PMID 17545611
- RHOG: ExTRI2; PMID 19581409, 20472934
- WNT5B: ExTRI2 (2 up, 0 down); PMID 24841200
- ADGRF5: ExTRI2 (2 up, 0 down); PMID 30543664
- ULK1: ExTRI2; PMID 29512692
- TNF: ExTRI2 (12 up, 1 down); PMID 14602083, 12749991, 17555806, 34944043, 19950169, 25687755, 12673950, 23663457
- SDC4: ExTRI2 (2 up, 0 down); PMID 16310216, 18056763
- CDC42: ExTRI2; PMID 34753065
- STAT3 (signal transducer and activator of transcription 3): ExTRI2 (3 up, 0 down); PMID 34958158, 22893789, 33785524
- SPHK1: ExTRI2 (3 up, 0 down); PMID 16571380
- TSHR: ExTRI2; PMID 33250241
- ANK1: ExTRI2 (2 up, 0 down); PMID 21471198
- NSFL1C: ExTRI2; PMID 18289679
- NUP62: ExTRI2; PMID 33020912
- EPHB1: ExTRI2 (2 up, 0 down); PMID 33545342, 15271671, 28535513
- TRAF3: ExTRI2; PMID 9413940
- RPS6KB1: ExTRI2; PMID 15632699
- CSF2 (colony stimulating factor 2): ExTRI2 (6 up, 0 down); PMID 19324950, 29637628, 15102074, 15245433
- TGFBR1: ExTRI2 (4 up, 0 down); PMID 36791912, 23290522
- FN1: ExTRI2 (5 up, 0 down); PMID 17252537, 15833739, 10922991, 25666976, 16928957
- JUN: ExTRI2 (5 up, 0 down); PMID 9880552, 10475063, 7961696, 17945099, 9436983
- ZEB2 (zinc finger E-box binding homeobox 2): ExTRI2; PMID 25724832
- APOBEC3B: ExTRI2; PMID 36766673
- IL12B: ExTRI2 (2 up, 0 down); PMID 29637628, 19950169
- IL10: ExTRI2; PMID 11919157
- ABCG1: ExTRI2; PMID 31111899
- CLDN18: ExTRI2; PMID 21381080
- NBR1: ExTRI2; PMID 33020912
- BCL2L1: ExTRI2 (2 up, 1 down); PMID 10408397, 19199036
- BCAR1: ExTRI2; PMID 12694376
- CRIPTO3: ExTRI2 (2 up, 0 down); PMID 25687755
- CD40LG: ExTRI2; PMID 12637341
- ENTPD5: ExTRI2; PMID 19117992
- TBC1D1: ExTRI2; PMID 29247648
- UGT2B15: ExTRI2; PMID 22532564
- NR0B2: ExTRI2; PMID 25391900
- ADAM17: ExTRI2; PMID 21386996
- IL4: ExTRI2; PMID 20136622
- RAC1 (Rac family small GTPase 1): ExTRI2 (8 up, 0 down); PMID 32019972, 18577517, 19581409, 18289679, 24841200, 17485492
- PPARG: ExTRI2; PMID 29309760
- MYC: ExTRI2 (3 up, 2 down); PMID 20141613, 9639807, 36263632, 7814423, 20658516, 14500370, 12700701
- MUC5AC: ExTRI2 (5 up, 0 down); PMID 17391532, 29681865
- NUAK1: ExTRI2 (2 up, 0 down); PMID 29106388
- PTK2: ExTRI2 (4 up, 0 down); PMID 20145126, 18292781, 17486587, 12694376
- SRC: ExTRI2 (3 up, 0 down); PMID 15314167, 27700064
- RALBP1: ExTRI2; PMID 16890208, 16087181
- CDK2: ExTRI2 (3 up, 0 down); PMID 12548864, 36263632, 19318349
- CCNB1: ExTRI2; PMID 25362646
- TLR2: ExTRI2 (2 up, 0 down); PMID 18650365, 23026048
- IL13: ExTRI2; PMID 19487697
- TRIM22: ExTRI2; PMID 23659673
- ALPP: ExTRI2; PMID 11341328
- GLIPR1 (GLI pathogenesis related 1): ExTRI2 (2 up, 0 down); PMID 21777672
- GATA6: ExTRI2; PMID 30462552
- TNNI3: ExTRI2 (2 up, 0 down); PMID 31366607, 24116014
- RHOA: ExTRI2 (7 up, 3 down); PMID 30790506, 11018530, 17197445, 16787950, 11672473, 34133221, 22718838
- P2RY6: ExTRI2; PMID 36442823
- CTNNB1: ExTRI2 (5 up, 5 down); PMID 20141613, 11267998, 35804959, 17306850, 25058461, 11713593, 31109112
- HSPA1B: ExTRI2 (6 up, 0 down); PMID 17208995
- TNFAIP3: ExTRI2; PMID 28673093
- PLAU: ExTRI2 (9 up, 0 down); PMID 17724468, 19097143, 17486587, 21533346
- LRRK1 (leucine rich repeat kinase 1): ExTRI2; PMID 36040231
- PRKCD: ExTRI2 (5 up, 1 down); PMID 17109817, 16513679, 15677375, 25724832, 10952784
- VDR: ExTRI2; PMID 20006981
- PLD2: ExTRI2 (3 up, 0 down); PMID 10838164, 11042115
- SYT17: ExTRI2; PMID 32511969
- ITGAM: ExTRI2; PMID 27874143
- MAP2K4: ExTRI2; PMID 15316932
- FOSL1: ExTRI2 (2 up, 0 down); PMID 24029232, 33785524
- GGH: ExTRI2; PMID 32084499
- NFKBIA: ExTRI2 (2 up, 0 down); PMID 9873035
- MMP2: ExTRI2 (10 up, 0 down); PMID 19693770, 27094771, 18577517, 20175118, 23114726, 36263632, 15713899, 17015637 and 2 more
- TLR4: ExTRI2; PMID 26335962
- MAPK1: ExTRI2 (11 up, 3 down); PMID 21360576, 12435817, 9146728, 20349911, 19672862, 16006559, 16342423, 21354279 and 5 more
- PACSIN2: ExTRI2; PMID 31801866
- ABCC8: ExTRI2; PMID 38006617
- CACNA1A: ExTRI2; PMID 23817128
- CDKN1A: ExTRI2 (15 up, 3 down); PMID 10848585, 14641818, 26912086, 19340015, 19134409, 12917633, 26658689, 35697074 and 6 more
- MMP1: ExTRI2 (15 up, 0 down); PMID 25415304, 18503554, 22381172, 28008134, 30988374, 17486587, 11836255, 21480623 and 1 more
- PKD2: ExTRI2; PMID 17951978
- NOTCH4: ExTRI2 (2 up, 0 down); PMID 23917222
- CSPG4: ExTRI2; PMID 15504744
- PRKCB: ExTRI2 (2 up, 0 down); PMID 16513679, 7706498
- TRPC6: ExTRI2; PMID 33672679
- GAP43: ExTRI2 (5 up, 0 down); PMID 16407557, 23643828, 16099831, 21210085
- PPP1R14A: ExTRI2 (2 up, 0 down); PMID 19373133, 16179599, 19842549
- NOS2: ExTRI2 (8 up, 0 down); PMID 10629861, 29779272, 19429333, 9648928, 22706318, 29770444, 20299780
- HSPA1A: ExTRI2; PMID 15149857
- RUNX2: ExTRI2; PMID 36791912
- NTN1: ExTRI2; PMID 32141538
- IFNG: ExTRI2 (3 up, 0 down); PMID 19919129, 20136622
- RASA1: ExTRI2; PMID 16314845
- CEACAM3: ExTRI2 (2 up, 0 down); PMID 7790386
- MAPT (microtubule associated protein tau): ExTRI2; PMID 9253654
- SLC1A2: ExTRI2 (2 up, 0 down); PMID 27837432, 16045453
- IRF8: ExTRI2; PMID 35637950
- MMP11: ExTRI2; PMID 15509588
- EIF4EBP1: ExTRI2 (3 up, 0 down); PMID 17360714
- PRRT2: ExTRI2 (10 up, 2 down); PMID 11460267, 16194684, 24841200, 24260363, 10822170, 14681044, 8600165, 1567838 and 4 more
- CYBA: ExTRI2; PMID 18289679
- AFAP1: ExTRI2; PMID 18577577, 15314167
- PGP (phosphoglycolate phosphatase): ExTRI2 (2 up, 1 down); PMID 29911380, 18346469, 7915139
- LHCGR (luteinizing hormone/choriogonadotropin receptor): ExTRI2 (5 up, 0 down); PMID 18372343, 19464346
- ABCC1: ExTRI2; PMID 16750009
- TRPV1: ExTRI2; PMID 30015706
- ATF2 (activating transcription factor 2): ExTRI2; PMID 9436983
- KCNH2: ExTRI2 (3 up, 0 down); PMID 22653970
- KCNQ1: ExTRI2; PMID 29452158, 31785237
- AGT: ExTRI2; PMID 19429666
- NOX4: ExTRI2 (2 up, 0 down); PMID 18291120, 30906429
- TWIST1: ExTRI2 (2 up, 0 down); PMID 25724832, 30733340
- AKT1: ExTRI2 (13 up, 9 down); PMID 33622229, 15448167, 23882690, 15157674, 19795097, 12623995, 34958158, 19400942 and 10 more
- GJA1: ExTRI2 (2 up, 0 down); PMID 22813906, 36925031, 11273731
- NPPA: ExTRI2 (7 up, 0 down); PMID 18434368, 12435817, 1531537, 15271671, 11864993, 7805853, 28535942
- IL2RA: ExTRI2; PMID 9498759
- LRP1: ExTRI2; PMID 16750009, 15272003
- PTGS2: ExTRI2 (37 up, 0 down); PMID 20032081, 17012371, 21724701, 34234507, 9705326, 35497094, 12055134, 24401212 and 16 more
- GPLD1 (glycosylphosphatidylinositol specific phospholipase D1): ExTRI2 (37 up, 2 down); PMID 8268464, 12074591, 10802049, 15557821, 10198344, 11171620, 12114973, 10523655 and 21 more
- OPA1: ExTRI2 (2 up, 0 down); PMID 30112072
- INS: ExTRI2 (2 up, 0 down); PMID 12376314
- RARB: ExTRI2; PMID 32865619
- BDNF: ExTRI2; PMID 11494368
- PXN: ExTRI2; PMID 26940200, 21842414
- COL1A2: ExTRI2; PMID 15741186
- GRK2: ExTRI2; PMID 20194499
- CD55: ExTRI2 (3 up, 0 down); PMID 16079188, 24670799, 12386146
- CACNA1H: ExTRI2; PMID 19744490
- PRL: ExTRI2; PMID 11518800
- SMAD3: ExTRI2; PMID 33785524
- SDCBP: ExTRI2 (2 up, 0 down); PMID 20145126
- ACSM3: ExTRI2; PMID 19318349
- IGF1R: ExTRI2; PMID 16342423
- IFNA1: ExTRI2 (2 up, 0 down); PMID 21952047
- TNFRSF10B: ExTRI2; PMID 19010914
- IGKV4-1: ExTRI2; PMID 11078811
- CRH: ExTRI2; PMID 28189027
- MMP3: ExTRI2 (3 up, 0 down); PMID 25133483, 21480623, 11836255
- ABCB1: ExTRI2 (9 up, 2 down); PMID 11488907, 10375741, 23098446, 7915139, 9823967, 8567666, 16750009, 21375937 and 4 more
- IRF3: ExTRI2 (2 up, 0 down); PMID 17296604
- HMOX1: ExTRI2 (23 up, 0 down); PMID 29309760, 31261663, 35281466, 18357586, 28423042, 29470442, 35453467, 29139546 and 5 more
- NR1H4: ExTRI2; PMID 18755856
- PTPN1: ExTRI2; PMID 17339486
- CDH5: ExTRI2 (2 up, 2 down); PMID 31953100, 24211779
- NPPC (natriuretic peptide C): ExTRI2 (4 up, 0 down); PMID 22583821
- AXL: ExTRI2 (2 up, 0 down); PMID 27357025, 33785524
- SOD2 (superoxide dismutase 2): ExTRI2 (2 up, 0 down); PMID 21705328
- CTSB: ExTRI2 (4 up, 0 down); PMID 10858291, 26940200
- SELP: ExTRI2 (5 up, 0 down); PMID 17951978, 15576373
- HGF: ExTRI2; PMID 12191496
- YBX1: ExTRI2; PMID 20844753, 19036157
- PPP1R16B: ExTRI2; PMID 27939168
- ADAMTS5: ExTRI2; PMID 33778274
- PLAUR: ExTRI2 (3 up, 0 down); PMID 16407820, 17486587, 21533346
- CXCL8: ExTRI2 (11 up, 1 down); PMID 15755906, 17255532, 21266580, 17562331, 28553226, 30466990, 16920985, 23663457 and 1 more
- SP1: ExTRI2; PMID 29357415
- ICAM1: ExTRI2 (20 up, 0 down); PMID 7911467, 26300057, 11483407, 11093788, 11751911, 17368067, 37082943, 25138157 and 4 more
- GHR (growth hormone receptor): ExTRI2; PMID 10022777
- CFLAR: ExTRI2; PMID 17988665
- ETS1: ExTRI2; PMID 12632071, 15531915
- CTSD: ExTRI2; PMID 15184055
- TGM2: ExTRI2; PMID 9126346
- SRSF2 (serine and arginine rich splicing factor 2): ExTRI2; PMID 19321046
- MAP1LC3A (microtubule associated protein 1 light chain 3 alpha): ExTRI2; PMID 33020912
- ITPR1: ExTRI2 (10 up, 0 down); PMID 29357415, 25215078, 20615908
- EPO: ExTRI2 (4 up, 2 down); PMID 8146021, 1656952, 10354503
- CDKN2B: ExTRI2 (2 up, 0 down); PMID 15917995, 16169661
- ITGAL: ExTRI2 (2 up, 0 down); PMID 32774667
- PTX3: ExTRI2; PMID 26940200
- KCNE1: ExTRI2; PMID 31785237, 29452158
- SNAI1: ExTRI2 (4 up, 0 down); PMID 23389293, 25724832, 26154142
- PTPRF: ExTRI2; PMID 9245795
- PDGFRA (platelet derived growth factor receptor alpha): ExTRI2; PMID 20124286
- NOS3: ExTRI2 (6 up, 1 down); PMID 16081872, 28419216, 9547352, 10803407, 26537637, 18622039, 21797845
- MFN2 (mitofusin 2): ExTRI2 (2 up, 0 down); PMID 30112072
- NOX5: ExTRI2 (3 up, 0 down); PMID 24505490
- IQGAP3: ExTRI2; PMID 30906629
- POU5F1: ExTRI2; PMID 33785524
- MMP9: ExTRI2 (41 up, 1 down); PMID 22643046, 23176293, 17334233, 23460117, 22381172, 20333651, 26059056, 21354279 and 21 more
- TTN: ExTRI2; PMID 20149875
- METAP2: ExTRI2; PMID 18289679
- AQP2: ExTRI2; PMID 22535798
- TRPM4: ExTRI2; PMID 38006617
- VIM (vimentin): ExTRI2 (3 up, 0 down); PMID 25724832, 27357025, 36263632
- MMP13: ExTRI2; PMID 20175118
- GSN: ExTRI2; PMID 35804959
- NFE2L2: ExTRI2 (2 up, 0 down); PMID 27859591, 23219897
- PTGDS: ExTRI2; PMID 15743775
- ZHX2: ExTRI2 (3 up, 0 down); PMID 18590793, 16169661, 11399752
- PRMT5: ExTRI2 (2 up, 0 down); PMID 29980893
- CCN5: ExTRI2; PMID 16939222
- MAP2K7: ExTRI2; PMID 27189756
- PGR: ExTRI2; PMID 25514083, 27717886, 34168461
- CD40: ExTRI2; PMID 12637341
- CCND1: ExTRI2 (17 up, 11 down); PMID 20426528, 19232344, 21465534, 22166648, 24914206, 23489891, 19134409, 20141613 and 12 more
- PLIN2: ExTRI2 (2 up, 0 down); PMID 32892022
- E2F5: ExTRI2; PMID 16546434
- CCN2: ExTRI2; PMID 28798388
- ACTG2: ExTRI2; PMID 19672103
- IL6: ExTRI2 (13 up, 0 down); PMID 12693944, 17321112, 18062909, 21474332, 29770444, 25687755, 34944043, 15616014 and 4 more
- LAMP2: ExTRI2; PMID 29794026
- FGF2: ExTRI2; PMID 7499402
- HIF1A: ExTRI2 (4 up, 0 down); PMID 26826385, 26284819, 17120015
- MMP10: ExTRI2; PMID 30988374
- ABCA1: ExTRI2 (3 up, 0 down); PMID 23290264, 34217525, 12952980
- GCG: ExTRI2; PMID 20020096
- DUSP1: ExTRI2 (4 up, 0 down); PMID 27206966, 21840882
- MYL2: ExTRI2; PMID 1531537
- RORA: ExTRI2; PMID 31109112
- LDLR: ExTRI2 (3 up, 0 down); PMID 11429618, 9392422
- IL1B: ExTRI2; PMID 17426109
- VCAM1: ExTRI2 (8 up, 0 down); PMID 19940486, 26858641, 25679991, 32492888, 35281466, 30462552, 34427969, 32847038 and 1 more
- PDGFB: ExTRI2 (2 up, 0 down); PMID 7589454
